EC 1.14.11.6: thymine dioxygenase (BRENDA)
Synonyms: 5-hydroxy-methyluracil dioxygenase, 5-hydroxy-methyluracil oxygenase, Fe2+/2-oxoglutarate dependent hydroxylase, J binding protein 1, J binding protein 2, J-binding protein 1, J-binding protein 2, JBP1, JBP2, More, T7H, thymidine hydroxylase, thymine 7-hydroxylase, thymine dioxygenase, thymine hydroxylase, thymine-7-hydroxylase

Lai, M.T.; Wu, W.; Stubbe, J. Characterization of a novel, stable norcaradiene adduct resulting from the inactivation of thymine hydroxylase by 5-ethynyluracil (1995), J. Am. Chem. Soc., 117, 5023-5030.
Organisms: Rhodotorula glutinis
Natural substrates and products: 5-formyluracil + 2-oxoglutarate + O2 -> 5-carboxyuracil + succinate + CO2; 5-hydroxymethyluracil + 2-oxoglutarate + O2 -> 5-formyluracil + succinate + CO2 (product: 5-formyluracil reacts subsequently to 5-carboxyuracil); thymine + 2-oxoglutarate + O2 -> 5-hydroxymethyluracil + succinate + CO2 (product: 5-hydroxymethyluracil reacts subsequently to 5-formyluracil)
Substrates and products: 5-ethynyluracil + 2-oxoglutarate + O2 + H2O -> 5-(carboxymethyl)uracil + succinate + CO2; 5-formyluracil + 2-oxoglutarate + O2 -> 5-carboxyuracil + succinate + CO2 (5-formyluracil reacts subsequently to 5-carboxyuracil); 5-hydroxymethyluracil + 2-oxoglutarate + O2 -> 5-formyluracil + succinate + CO2
Metals and ions: Fe2+
Inhibitors (-): 5-Ethynyluracil (binds covalently to a phenylalanine residue of the enzyme)

Thornburg, L.D.; Stubbe, J. Mechanism-based inactivation of thymine hydroxylase, an alpha-ketoglutarate-dependent dioxygenase, by 5-ethynyluracil (1993), Biochemistry, 32, 14034-14042.
Organisms: Rhodotorula glutinis
Natural substrates and products: 5-formyluracil + 2-oxoglutarate + O2 -> 5-carboxyuracil + succinate + CO2; 5-hydroxymethyluracil + 2-oxoglutarate + O2 -> 5-formyluracil + succinate + CO2 (product: 5-formyluracil reacts subsequently to 5-carboxyuracil); thymine + 2-oxoglutarate + O2 -> 5-hydroxymethyluracil + succinate + CO2 (product: 5-hydroxymethyluracil reacts subsequently to 5-formyluracil)
Substrates and products: 5-ethynyluracil + 2-oxoglutarate + O2 + H2O -> 5-(carboxymethyl)uracil + succinate + CO2; 5-formyluracil + 2-oxoglutarate + O2 -> 5-carboxyuracil + succinate + CO2 (5-formyluracil reacts subsequently to 5-carboxyuracil); 5-hydroxymethyluracil + 2-oxoglutarate + O2 -> 5-formyluracil + succinate + CO2
Metals and ions: Fe2+ (non-heme)
Inhibitors (-): 5-Ethynyluracil (mechanism-based inactivator)
Ki: 0.022 mM for 5-Ethynyluracil
kcat: 16.7 s-1 for thymine
Specific activity: 30 µmol/min/mg
Storage: 20 mM potassium phosphate pH 7.5, 100 mM glycine and 0.1 mM EDTA, stable

Thornburg, L.D.; Lai, M.T.; Wishnok, J.S.; Stubbe, J. A non-heme iron protein with heme tendencies: An investigation of the substrate specificity of thymine hydroxylase (1993), Biochemistry, 32, 14023-14033.
Organisms: Rhodotorula glutinis
Natural substrates and products: 5-formyluracil + 2-oxoglutarate + O2 -> 5-carboxyuracil + succinate + CO2; 5-hydroxymethyluracil + 2-oxoglutarate + O2 -> 5-formyluracil + succinate + CO2 (product: 5-formyluracil reacts subsequently to 5-carboxyuracil); thymine + 2-oxoglutarate + O2 -> 5-hydroxymethyluracil + succinate + CO2 (stereospecific removal of the pro-S hydrogen; product: 5-hydroxymethyluracil reacts subsequently to 5-formyluracil)
Substrates and products: 1-methylthymine + 2-oxoglutarate + O2 -> 1-methyl-5-(hydroxymethyl)uracil + thymine + formaldehyde + succinate + CO2; 5,6-dihydrothymine + 2-oxoglutarate + O2 -> 5,6-dihydro-5-(hydroxymethyl)uracil + succinate + CO2; 5,6-dihydroxythymine + 2-oxoglutarate + O2 <=> 5,6-dihydro-5-(hydroxymethyl)uracil + succinate + CO2; 5-(2-hydroxyethyl)uracil + 2-oxoglutarate + O2 -> 5-(1,2-dihydroxyethyl)uracil + succinate + CO2; 5-(methylthio)uracil + 2-oxoglutarate + O2 -> 5-(methylsulfonyl)uracil + 5-(methylsulfinyl)uracil + succinate + CO2; 5-fluorouracil + 2-oxoglutarate + O2 -> ? + succinate + CO2; 5-formyluracil + 2-oxoglutarate + O2 -> 5-carboxyuracil + succinate + CO2 (5-formyluracil reacts subsequently to 5-carboxyuracil); 5-hydroxymethyluracil + 2-oxoglutarate + O2 -> 5-formyluracil + succinate + CO2; 5-vinyluracil + 2-oxoglutarate + O2 -> 5-(1,2-dihydroxyethyl)uracil + succinate + CO2
Metals and ions: Fe2+ (non-heme)
Inhibitors (-): 5-acetyluracil (poor competitive inhibitor); 5-Formyluracil (competitive inhibitor with respect to thymine)
Ki: 0.83 mM for 5-acetyluracil; 1.39 mM for 5-Formyluracil (with respect to thymine)
KM: 0.0011 mM for Fe2+; 0.024 mM for 2-oxoglutarate; 0.036 mM for O2; 0.058 mM for thymine; 0.087 mM for 5,6-dihydroxythymine; 0.118 mM for 5-Hydroxymethyluracil; 0.124 mM for 5-(2-hydroxyethyl)uracil; 0.322 mM for 5-fluorouracil; 1.3 mM for 1-methylthymine; 2.34 mM for 5-Formyluracil

Thornburg, L.D.; Stubbe, J. Mechanism-based inhibition of thymine hydroxylase (1989), J. Am. Chem. Soc., 111, 7632-7633.
Organisms: Rhodotorula glutinis
Substrates and products: 5-(2-hydroxyethyl)uracil + 2-oxoglutarate + O2 -> 5-(1,2-dihydroxyethyl)uracil + succinate + CO2; 5-ethynyluracil + 2-oxoglutarate + O2 + H2O -> 5-(carboxymethyl)uracil + succinate + CO2; 5-vinyluracil + 2-oxoglutarate + O2 -> 5-(1,2-dihydroxyethyl)uracil + succinate + CO2

Warn-Cramer, B.J.; Macrander, L.A.; Abbott, M.T. Markedly different ascorbate dependencies of the sequential alpha-ketoglutarate dioxygenase reactions catalyzed by an essentially homogeneous thymine 7-hydroxylase from Rhodotorula glutinis (1983), J. Biol. Chem., 258, 10551-10557.
Organisms: Rhodotorula glutinis
Protein: grown with thymine as nitrogen source
Natural substrates and products: 5-formyluracil + 2-oxoglutarate + O2 -> 5-carboxyuracil + succinate + CO2; 5-hydroxymethyluracil + 2-oxoglutarate + O2 -> 5-formyluracil + succinate + CO2; thymine + 2-oxoglutarate + O2 -> 5-hydroxymethyluracil + succinate + CO2 (product: 5-hydroxymethyluracil reacts subsequently to 5-formyluracil)
Metals and ions: Fe2+
Activators (+): ascorbate (at 3 mM 5fold stimulation of the thymine and the 5-formyluracil-dependent reactions, only 15% stimulation of the 5-hydroxymethyluracil dependent reaction); ATP (at 5 mM 4fold stimulation of the thymine and 5-formyluracil-dependent reactions, only 20% stimulation of the 5-hydroxymethyluracil dependent reaction)
Specific activity: 16.1 µmol/min/mg
Subunits: monomer (1 * 42700, gel filtration)
Molecular weight: 40300 Da (disc gel electrophoresis under denaturing conditions); 42700 Da (1 * 42700, gel filtration)

Holme, E.; Lindstedt, S. Studies on the partial reaction of thymine 7-hydroxylase in the presence of 5-fluorouracil (1982), Biochim. Biophys. Acta, 704, 278-283.
Organisms: Neurospora crassa, Neurospora crassa STA 4
Protein: STA 4 [Neurospora crassa, Neurospora crassa STA 4]
Natural substrates and products: 5-formyluracil + 2-oxoglutarate + O2 -> 5-carboxyuracil + succinate + CO2 [Neurospora crassa, Neurospora crassa STA 4]; 5-hydroxymethyluracil + 2-oxoglutarate + O2 -> 5-formyluracil + succinate + CO2 (product: 5-formyluracil reacts subsequently to 5-carboxyuracil) [Neurospora crassa, Neurospora crassa STA 4]; thymine + 2-oxoglutarate + O2 -> 5-hydroxymethyluracil + succinate + CO2 (product: 5-hydroxymethyluracil reacts subsequently to 5-formyluracil) [Neurospora crassa, Neurospora crassa STA 4]
Substrates and products: 1-methylthymine + 2-oxoglutarate + O2 -> 1-methyl-5-(hydroxymethyl)uracil + thymine + formaldehyde + succinate + CO2 [Neurospora crassa]; 5-fluorouracil + 2-oxoglutarate + O2 -> ? + succinate + CO2 [Neurospora crassa]; 5-formyluracil + 2-oxoglutarate + O2 -> 5-carboxyuracil + succinate + CO2 (5-formyluracil reacts subsequently to 5-carboxyuracil) [Neurospora crassa, Neurospora crassa STA 4]; 5-hydroxymethyluracil + 2-oxoglutarate + O2 -> 5-formyluracil + succinate + CO2 [Neurospora crassa, Neurospora crassa STA 4]
Metals and ions: Fe2+ [Neurospora crassa]
Activators (+): ascorbate [Neurospora crassa]
Inhibitors (-): 5-fluorouracil (linear non-competitive inhibitor) [Neurospora crassa]
Purification: partial [Neurospora crassa]

Hsu, C.A.; Saewert, M.D.; Polsinelli Jr., L.F.; Abbott, M.T. Uracils uncoupling of the decarboxylation of alpha-ketoglutarate in the thymine 7-hydroxylase reaction of Neurospora crassa (1981), J. Biol. Chem., 256, 6098-6101.
Organisms: Neurospora crassa, Neurospora crassa uc-1
Protein: uc-1 [Neurospora crassa, Neurospora crassa uc-1]
Natural substrates and products: thymine + 2-oxoglutarate + O2 -> 5-hydroxymethyluracil + succinate + CO2 [Neurospora crassa, Neurospora crassa uc-1]
Substrates and products: 5-aminouracil + 2-oxoglutarate + O2 -> ? + succinate + CO2 [Neurospora crassa, Neurospora crassa uc-1]; uracil + 2-oxoglutarate + O2 -> ? + succinate + CO2 [Neurospora crassa, Neurospora crassa uc-1]
Metals and ions: Fe2+ [Neurospora crassa]
Activators (+): ascorbate [Neurospora crassa]; catalase [Neurospora crassa]
Inhibitors (-): Uracil (non-competitive inhibitor) [Neurospora crassa]
Ki: 0.2 mM for Uracil [Neurospora crassa]
KM: 0.1 mM for thymine [Neurospora crassa]; 0.2 mM for Uracil [Neurospora crassa]
Source tissue: mycelium [Neurospora crassa]

Wondrack, L.M.; Warn, B.J.; Saewert, M.D.; Abbott, M.T. Substitution of nucleoside triphosphates for ascorbate in the thymine 7-hydroxylase reaction of Rhodotorula glutinis (1979), J. Biol. Chem., 254, 26-29.
Organisms: Rhodotorula glutinis
Natural substrates and products: thymine + 2-oxoglutarate + O2 -> 5-hydroxymethyluracil + succinate + CO2
Metals and ions: Fe2+
Activators (+): (beta,gamma-methylene)adenosine 5'-triphosphate (at 1 mM 2.5fold stimulation of the thymine dependent reaction); Adenyl-5'-ylimidodiphosphate (at 1 mM 2fold stimulation of the thymine dependent reaction); ADP (at 1 mM 2.5fold stimulation of the thymine dependent reaction); ascorbate (at 1 mM 10fold stimulation of the thymine dependent reaction); ATP (at 1 mM 3.7fold stimulation of the thymine dependent reaction); GTP (at 1 mM 2fold stimulation of the thymine dependent reaction); UTP (at 1 mM 2fold stimulation of the thymine dependent reaction)
Thermal stability: 98 °C (50% activity after 5 min of ascorbate or ATP-dependent stimulation of thymine dependent reaction); 98 °C (20% activity after 15 min of ascorbate or ATP-dependent stimulation of thymine dependent reaction)

Wondrack, L.M.; Hsu, C.A.; Abbott, M.T. Thymine 7-hydroxylase and pyrimidine desoxyribonucleoside 2'-hydroxylase activities in Rhodotorula glutinis (1978), J. Biol. Chem., 253, 6511-6515.
Organisms: Rhodotorula glutinis
Natural substrates and products: 5-formyluracil + 2-oxoglutarate + O2 -> 5-carboxyuracil + succinate + CO2; 5-hydroxymethyluracil + 2-oxoglutarate + O2 -> 5-formyluracil + succinate + CO2; thymine + 2-oxoglutarate + O2 -> 5-hydroxymethyluracil + succinate + CO2 (product: 5-hydroxymethyluracil reacts subsequently to 5-formyluracil)
Substrates and products: 5-methylcytosine + 2-oxoglutarate + O2 -> ?
Metals and ions: Fe2+
Activators (+): ascorbate
Storage: -70°C, ammonium sulfate precipitate, several weeks, no activity loss; 0°C, ammonium sulfate precipitate, 5 h, quite stable

Bankel, L.; Lindstedt, G.; Lindstedt, S. Thymine 7-hydroxylase from Neurospora crassa. Substrate specificity studies (1977), Biochim. Biophys. Acta, 481, 431-437.
Organisms: Neurospora crassa, Neurospora crassa STA 4
Protein: STA 4 [Neurospora crassa, Neurospora crassa STA 4]
Natural substrates and products: 5-formyluracil + 2-oxoglutarate + O2 -> 5-carboxyuracil + succinate + CO2 [Neurospora crassa, Neurospora crassa STA 4]; 5-hydroxymethyluracil + 2-oxoglutarate + O2 -> 5-formyluracil + succinate + CO2 [Neurospora crassa, Neurospora crassa STA 4]; thymine + 2-oxoglutarate + O2 -> 5-hydroxymethyluracil + succinate + CO2 [Neurospora crassa, Neurospora crassa STA 4]
Substrates and products: 1-ethylthymine + 2-oxoglutarate + O2 -> ? + succinate + CO2 [Neurospora crassa]; 1-ethyluracil + 2-oxoglutarate + O2 -> ? + succinate + CO2 [Neurospora crassa]; 1-methylthymine + 2-oxoglutarate + O2 -> 1-methyl-5-(hydroxymethyl)uracil + thymine + formaldehyde + succinate + CO2 [Neurospora crassa, Neurospora crassa STA 4]; 1-methyluracil + 2-oxoglutarate + O2 -> ? + succinate + CO2 [Neurospora crassa]; 5-aminouracil + 2-oxoglutarate + O2 -> ? + succinate + CO2 [Neurospora crassa, Neurospora crassa STA 4]; 5-bromo-1-methyluracil + 2-oxoglutarate + O2 -> ? + succinate + CO2 [Neurospora crassa]; 6-azathymine + 2-oxoglutarate + O2 -> ? + succinate + CO2 [Neurospora crassa]
Inhibitors (-): 1-ethylthymine (70% inhibition at 5 mM with thymine as substrate) [Neurospora crassa]; 1-ethyluracil (60% inhibition at 5 mM with thymine as substrate) [Neurospora crassa]; 1-methylthymine (73% inhibition at 5 mM with thymine as substrate) [Neurospora crassa]; 1-Methyluracil (80% inhibition at 5 mM with thymine as substrate) [Neurospora crassa]; 2,4-dimethoxy-5-methylpyrimidine (68% inhibition at 5 mM with thymine as substrate) [Neurospora crassa]; 5,6-Dihydrothymine (73% inhibition at 5 mM with thymine as substrate) [Neurospora crassa]; 5-Aminouracil (100% inhibition at 5 mM with thymine as substrate) [Neurospora crassa]; 5-Bromouracil (95% inhibition at 5 mM with thymine as substrate) [Neurospora crassa]; 5-Formyluracil (79% inhibition at 2.5 mM with thymine as substrate) [Neurospora crassa]; 5-Hydroxyuracil (92% inhibition at 5 mM with thymine as substrate) [Neurospora crassa]; 5-Mercaptouracil (60% inhibition at 5 mM with thymine as substrate) [Neurospora crassa]; 5-methylaminouracil (100% inhibition at 5 mM with thymine as substrate) [Neurospora crassa]; 5-Nitrouracil (70% inhibition at 5 mM with thymine as substrate) [Neurospora crassa]; 6-Azathymine (94% inhibition at 5 mM with thymine as substrate) [Neurospora crassa]; 6-methylthymine (41% inhibition at 5 mM with thymine as substrate) [Neurospora crassa]; 6-Methyluracil (18% inhibition at 5 mM with thymine as substrate) [Neurospora crassa]
KM: 0.2 mM for thymine [Neurospora crassa]; 0.22 mM for 5-Formyluracil [Neurospora crassa]; 0.25 mM for 6-Azathymine [Neurospora crassa]; 0.45 mM for 1-methylthymine [Neurospora crassa]; 0.5 mM for 1-Methyluracil [Neurospora crassa]; 0.6 mM for 1-ethylthymine [Neurospora crassa]; 1 mM for 5-Hydroxymethyluracil [Neurospora crassa]; 1 mM for 1-ethyluracil [Neurospora crassa]

Holme, E. A kinetic study of thymine 7-hydroxylase from Neurospora crassa (1975), Biochemistry, 14, 4999-5003.
Organisms: Neurospora crassa, Neurospora crassa STA 4
Protein: STA 4 [Neurospora crassa, Neurospora crassa STA 4]
Natural substrates and products: 5-formyluracil + 2-oxoglutarate + O2 -> 5-carboxyuracil + succinate + CO2 [Neurospora crassa, Neurospora crassa STA 4]; 5-hydroxymethyluracil + 2-oxoglutarate + O2 -> 5-formyluracil + succinate + CO2 [Neurospora crassa, Neurospora crassa STA 4]; thymine + 2-oxoglutarate + O2 -> 5-hydroxymethyluracil + succinate + CO2 [Neurospora crassa, Neurospora crassa STA 4]
Inhibitors (-): 5-Carboxyuracil [Neurospora crassa]; 5-Hydroxymethyluracil (competitive inhibitor against thymine, noncompetitive against oxygen) [Neurospora crassa]

Liu, C.K.; Hsu, C.A.; Abbott, M.T. Catalysis of three sequential dioxygenase reactions by thymine 7-hydroxylase (1973), Arch. Biochem. Biophys., 159, 180-187.
Organisms: Neurospora crassa, Neurospora crassa 1A
Metals and ions: Fe2+ [Neurospora crassa]
Inhibitors (-): 5-Formyluracil (competitive inhibitor with respect to 5-hydroxymethyluracil; competitive inhibitor with respect to thymine) [Neurospora crassa]; 5-Hydroxymethyluracil (competitive inhibitor against thymine, noncompetitive against oxygen) [Neurospora crassa]; Uracil (inhibitor of the three reactions, 50% inhibition at 1 mM) [Neurospora crassa]
Source tissue: mycelium [Neurospora crassa]
Thermal stability: 60 °C (10% activity after 2 min) [Neurospora crassa]

Bankel, L.; Holme, E.; Lindstedt, G.; Lindstedt, S. Oxygenases involved in thymine and thymidine metabolism in Neurospora crassa (1972), FEBS Lett., 21, 135-138.
Organisms: Neurospora crassa, Neurospora crassa STA 4
Protein: STA 4 [Neurospora crassa, Neurospora crassa STA 4]
Metals and ions: Fe2+ [Neurospora crassa]
Source tissue: mycelium [Neurospora crassa]
Stability: stabilized by glycine and dithiothreitol [Neurospora crassa]

McCroskey, R.P.; Griswold, W.R.; Sokoloff, R.L.; Sevier, E.D.; Lin, S.; Liu, C.K.; Shaffer, P.M.; Palmatier, R.D.; Parker, T.S.; Abbott, M.T. Studies pertaining to the purification and properties of thymine 7-hydroxylase (1971), Biochim. Biophys. Acta, 277, 264-277.
Organisms: Neurospora crassa, Neurospora crassa 1A
Natural substrates and products: thymine + 2-oxoglutarate + O2 -> 5-hydroxymethyluracil + succinate + CO2 [Neurospora crassa, Neurospora crassa 1A]
Metals and ions: Fe2+ [Neurospora crassa]
Specific activity: 0.042 µmol/min/mg [Neurospora crassa]
Storage: freezing at -79°C, storage at -39°C, 50 mM Tris-HCl buffer, pH 8.0, 1 mM glutathione, 1 mM ascorbate, 10 mM KCl, 8 days, 96% activity [Neurospora crassa]

Abbott, M.T.; Kadner, R.J.; Fink, R.M. Conversion of thymine to 5-hydroxymethyluracil in a cell-free system (1964), J. Biol. Chem., 239, 156-159.
Organisms: Neurospora crassa, Neurospora crassa 1A
Natural substrates and products: thymine + 2-oxoglutarate + O2 -> 5-hydroxymethyluracil + succinate + CO2 [Neurospora crassa, Neurospora crassa 1A]
Source tissue: mycelium [Neurospora crassa]
Thermal stability: 100 °C (rapid inactivation) [Neurospora crassa]
Storage: 4°C, after dialysis against distilled water, one day or more [Neurospora crassa]

Smiley, J.A.; Kundracik, M.; Landfried, D.A.; Barnes, V.R., Sr.; Axhemi, A.A. Genes of the thymidine salvage pathway: Thymine-7-hydroxylase from a Rhodotorula glutinis cDNA library and iso-orotate decarboxylase from Neurospora crassa (2005), Biochim. Biophys. Acta, 1723, 256-264.
Organisms: Rhodotorula glutinis
Protein: Q66Q78 (strain ATCC 2527)
Natural substrates and products: thymine + 2-oxoglutarate + 2 O2 -> uracil-5-carboxylate + succinate + CO2 + H2O (conversion of thymine to uracil; product: three step reaction with 5-hydroxymethyluracil and 5-formyluracil as intermediate products)
Substrates and products: thymine + 2-oxoglutarate + 2 O2 -> uracil-5-carboxylate + succinate + CO2 + H2O (product: three step reaction with 5-hydroxymethyluracil and 5-formyluracil as intermediate products)
Molecular weight: 37000 Da (calculated from deduced amino acid sequence)
Cloning: expressed in Escherichia coli BL21(DE3)Gold

Yu, Z.; Genest, P.; ter Riet, B.; Sweeney, K.; DiPaolo, C.; Kieft, R.; Christodoulou, E.; Perrakis, A.; Simmons, J.M.; Hausinger, R.P.; van Luenen, H.G.; Rigden, D.J.; Sabatini, R.; Borst, P. The protein that binds to DNA base J in trypanosomatids has features of a thymidine hydroxylase (2007), Nucleic Acids Res., 35, 2107-2115.
Organisms: Leishmania tarentolae, Trypanosoma brucei
Natural substrates and products: enzyme is responsible for the local amplification of the unusual DNA base J [Trypanosoma brucei, Leishmania tarentolae]
Source tissue: trypanosomoid form (trypanosomatid) [Trypanosoma brucei, Leishmania tarentolae]
Variants: D191A (mutation abrogates the ability of JBP1 to complement JBP1 null mutants) [Trypanosoma brucei]; D215S (mutant proteins fail to restore the J-level in the JBP1 null trypanosomes to wild-type levels) [Leishmania tarentolae]; H189A (mutation abrogates the ability of JBP1 to complement JBP1 null mutants) [Trypanosoma brucei]; H189A/D191A (mutation abrogates the ability of JBP1 to complement JBP1 null mutants) [Trypanosoma brucei]; H213S (mutant proteins fail to restore the J-level in the JBP1 null trypanosomes to wild-type levels) [Leishmania tarentolae]; H239A (mutation abrogates the ability of JBP1 to complement JBP1 null mutants) [Trypanosoma brucei]; R255A (mutation abrogates the ability of JBP1 to complement JBP1 null mutants) [Trypanosoma brucei]; V259A (mutation abrogates the ability of JBP1 to complement JBP1 null mutants) [Trypanosoma brucei]
Cloning: expression in Escherichia coli, fusion protein with green fluorescent protein and with His-tag [Trypanosoma brucei, Leishmania tarentolae]
Names used: J-binding protein 1 [Trypanosoma brucei, Leishmania tarentolae]; JBP1 [Trypanosoma brucei, Leishmania tarentolae]

Neidigh, J.W.; Darwanto, A.; Williams, A.A.; Wall, N.R.; Sowers, L.C. Cloning and characterization of Rhodotorula glutinis thymine hydroxylase (2009), Chem. Res. Toxicol., 22, 885-893.
Organisms: Rhodotorula glutinis
Protein: Q66Q78 (strain ATCC 2527)
Natural substrates and products: thymine + 2-oxoglutarate + O2 -> 5-hydroxymethyluracil + succinate + CO2
Substrates and products: 5-formyluracil + 2-oxoglutarate + O2 -> 5-carboxyuracil + succinate + CO2; 5-hydroxymethyluracil + 2-oxoglutarate + O2 -> 5-formyluracil + succinate + CO2; no activity with N1-methyl-5-hydroxymethyluracil, 5-methylcytosine, N3-methyluracil, 6-methyluracil, uracil, 5-carboxyuracil, and thymidine, substrate specificity, overview. Analysis of enzyme reaction products by GC/MS; N1-methylthymine + 2-oxoglutarate + O2 -> N1-methyl-5-hydroxymethyluracil + succinate + CO2; N1-methyluracil + 2-oxoglutarate + O2 -> ? + succinate + CO2
KM: steady-state kinetics; 0.067 mM for thymine (pH 7.5, 30°C, mutant N187D); 0.11 mM for N1-methyluracil (pH 7.5, 30°C, wild-type enzyme); 0.145 mM for thymine (pH 7.5, 30°C, wild-type enzyme); 0.23 mM for 5-Hydroxymethyluracil (pH 7.5, 30°C, wild-type enzyme); 1.15 mM for thymine (pH 7.5, 30°C, mutant N250D); 1.3 mM for N1-methylthymine (pH 7.5, 30°C, wild-type enzyme); 1.7 mM for 5-Formyluracil (pH 7.5, 30°C, wild-type enzyme); 2.1 mM for thymine (pH 7.5, 30°C, mutant N293D)
kcat: 0.011 s-1 for thymine (pH 7.5, 30°C, mutant N250D); 0.025 s-1 for thymine (pH 7.5, 30°C, mutant N187D); 0.053 s-1 for thymine (pH 7.5, 30°C, mutant N293D); 0.27 s-1 for N1-methyluracil (pH 7.5, 30°C, wild-type enzyme); 0.42 s-1 for 5-Hydroxymethyluracil (pH 7.5, 30°C, wild-type enzyme); 0.43 s-1 for N1-methylthymine (pH 7.5, 30°C, wild-type enzyme); 1.12 s-1 for thymine (pH 7.5, 30°C, wild-type enzyme); 1.13 s-1 for 5-Formyluracil (pH 7.5, 30°C, wild-type enzyme)
Variants: N187D (site-directed mutagenesis, the mutant shows reduced activity compared to the wild-type enzyme); N250D (site-directed mutagenesis, the mutant shows highly reduced activity compared to the wild-type enzyme); N293D (site-directed mutagenesis, the mutant shows highly reduced activity compared to the wild-type enzyme); R285C (site-directed mutagenesis, inactive active site mutant)
Subunits: peptide mass spectrometry analysis, and active site structure homology modelling, overview
pH optimum: 7.5
Temperature optimum: 30 °C (assay at)
Cloning: DNA and amino acid sequence determination and analysis, expression of GST-tagged enzyme in Escherichia coli strain BL21(DE3)
Purification: native enzyme by ammonium sulfate fractionation, anion exchange chromatography, and gel filtration. Recombinant GST-tagged enzyme from Escherichia coli strain BL21(DE3) by glutathione affinity chromatography, the tag is cleaved off by thrombin, followed by gel filtration
Names used: is a member of the alpha-ketoglutarate-dependent nonheme iron dioxygenase family that includes a series of DNA repair proteins including alkB; thymine hydroxylase

Vainio, S.; Genest, P.A.; ter Riet, B.; van Luenen, H.; Borst, P. Evidence that J-binding protein 2 is a thymidine hydroxylase catalyzing the first step in the biosynthesis of DNA base J (2009), Mol. Biochem. Parasitol., 164, 157-161.
Organisms: Leishmania tarentolae
Protein: JBP2 (B6EU02)
Natural substrates and products: thymine + 2-oxoglutarate + O2 -> 5-hydroxymethyluracil + succinate + CO2
Substrates and products: the enzyme is a bifunctional helicase and thymine dioxygenase
Function: physiological function (the genomic DNA of kinetoplastid parasites contains a unique modified base beta-D-glucosylhydroxymethyluracil or base J. J-binding protein, JBP, 1 and 2, which regulate the levels of J in the genome, are catalyzing the first step in J biosynthesis. JBP2, like JBP1, is a thymidine hydroxylase. Unlike JBP1, JBP2 is dispensable for Leishmania, mutational analysis, overview)
Variants: D416A (site-directed mutagenesis, cells expressing the LtJBP2 mutant exhibits a serious growth defect); H414A (site-directed mutagenesis, cells expressing the LtJBP2 mutant exhibits a serious growth defect); H465A (site-directed mutagenesis, cells expressing the LtJBP2 mutant exhibits a serious growth defect); inactivation of both of the LtJBP2 alleles by conventional knock-out strategy, the major phenotypes of the LtJBP2-/- cells, showing reduced levels of J and serious growth defects, can be completely reversed by the presence of an ectopic copy of LtJBP2; R478A (site-directed mutagenesis, cells expressing the LtJBP2 mutant exhibits a serious growth defect); V482A/L548Q (site-directed and random mutagenesis, the mutant can complement the JBP2 knockout mutant strain)
Subunits: JBP2 contains a SWI2/SNF2 chromatin remodeling domain in its C-terminus, and a homologous region with JBP1 at the N-terminus
Cloning: JBP2, DNA and amino acid sequence determination and analysis, expression of wild-type and mutant enzymes, the latter contain 4 exchanges of conserved residues
Names used: J-binding protein 2; JBP2; the enzyme belongs to the the family of Fe(II)-2OG-dependent dioxygenases; thymidine hydroxylase

Cliffe, L.J.; Kieft, R.; Southern, T.; Birkeland, S.R.; Marshall, M.; Sweeney, K.; Sabatini, R. JBP1 and JBP2 are two distinct thymidine hydroxylases involved in J biosynthesis in genomic DNA of African trypanosomes (2009), Nucleic Acids Res., 37, 1452-1462.
Organisms: Trypanosoma brucei
Protein: JBP2 (Q57X81)
Natural substrates and products: thymine + 2-oxoglutarate + O2 -> 5-hydroxymethyluracil + succinate + CO2
Metals and ions: Fe2+ (4 residues within this motif are critical for the coordination of Fe2+ and 2-oxoglutarate binding as well as functionality of this family of enzymes); Fe2+ (acts as cofactor, 4 residues within this motif are critical for the coordination of Fe2+ and 2-oxoglutarate binding as well as functionality of this family of enzymes)
Localisation: nucleus
Source tissue: 29-13 cell (insect stage)
Variants: D393A (site-directed mutagenesis, mutation inside the catalytic domain, procyclic cells expressing mutant versions of JBP2 inside the catalytic domain); H391A (site-directed mutagenesis, mutation inside the catalytic domain, procyclic cells expressing mutant versions of JBP2, expression of the TH mutant H319A fails to stimulate base J formation); H441A (site-directed mutagenesis, mutation inside the catalytic domain, procyclic cells expressing mutant versions of JBP2 inside the catalytic domain); R445A (site-directed mutagenesis, mutation inside the catalytic domain, procyclic cells expressing mutant versions of JBP2 inside the catalytic domain); V459A (site-directed mutagenesis, control substitution of a residue outside the catalytic domain)
Cloning: expression of either the wild type JBP2 or the mutant JBP2 proteins in insect stage trypanosomes, which do not contain the modified base J and determined the base J content of each cell line, mutations made within the key catalytic domain ablates the ability of JBP2 to initiate de novo base J synthesis
Names used: Fe2+/2-oxoglutarate dependent hydroxylase; J binding protein 1; J binding protein 2; JBP1; JBP2; thymidine hydroxylase

Bullard, W.; Cliffe, L.; Wang, P.; Wang, Y.; Sabatini, R. Base J glucosyltransferase does not regulate the sequence specificity of J synthesis in trypanosomatid telomeric DNA (2015), Mol. Biochem. Parasitol., 204, 77-80 .
Organisms: Leishmania major
Protein: JBP2 (Q4QFY1), JBP1 (Q4QHM7)
Natural substrates and products: thymine + 2-oxoglutarate + O2 -> 5-hydroxymethyluracil + succinate + CO2
Substrates and products: thymine + 2-oxoglutarate + O2 -> 5-hydroxymethyluracil + succinate + CO2 (the telomeric repeat sequence GGGTTA is able to stimulate J synthesis, while mutated telomeric sequences (GGGTTT, GGGATT, or GGGAAA) are unable to support J synthesis)
Function: physiological function (telomeric DNA of Trypanosomatids possesses a modified thymine base, called base J or beta-D-glucopyranosyloxymethyluracil, that is synthesized in a two-step process. The base is hydroxylated by a thymidine hydroxylase forming hydroxymethyluracil (hmU), a glucose moiety is then attached by the J-associated glucosyltransferase (JGT). Both JBP1 and JBP2 stimulate de novo thymidine hydroxylation in vivo. DNA Jaylation is largely regulated by cis-acting sequences and is thus genetically encoded. The key regulatory step of J synthesis seems to be the first step catalyzed by JBP1 and JBP2. The specificity of base J localization is probably due to the JBP enzymes generating 5-hydroxymethyluracil at only specific sites throughout the genome)
Names used: JBP1; JBP2; thymidine hydroxylase

Li, W.; Zhang, T.; Ding, J. Molecular basis for the substrate specificity and catalytic mechanism of thymine-7-hydroxylase in fungi (2015), Nucleic Acids Res., 43, 10026-10038 .
Organisms: Neurospora crassa
Protein: NCU06416 (Q7RYZ9)
Natural substrates and products: 5-carboxyluracil + O2 -> ?; 5-formyluracil + O2 -> ?; thymine + 2-oxoglutarate + O2 -> 5-hydroxymethyluracil + succinate + CO2
Substrates and products: 5-hydroxyuracil + O2 -> ?; thymine + 2-oxoglutarate + O2 -> 5-hydroxymethyluracil + succinate + CO2 (i.e. 5-methyluracil)
Metals and ions: Fe2+ (dependent on, required for catalysis); Ni2+ and Ca2+ cannot substitute for Fe2+, binding structure with truncated enzyme mutant. Residues His214, Asp216 and His271 play essential roles in the metal ion binding
Inhibitors (-): Ni2+ (binding structure with truncated enzyme mutant)
KM: Michaelis-Menten kinetics, isothermal titration calorimetry analysis, steady-state kinetics of enzyme mutants, overview; 0.141 mM for thymine (recombinant wild-type enzyme, pH 7.5, 25°C); 0.178 mM for 5-Hydroxyuracil (recombinant wild-type enzyme, pH 7.5, 25°C); 0.253 mM for 5-Formyluracil (recombinant wild-type enzyme, pH 7.5, 25°C)
kcat: 0.325 s-1 for 5-Hydroxyuracil (recombinant wild-type enzyme, pH 7.5, 25°C); 0.416 s-1 for thymine (recombinant wild-type enzyme, pH 7.5, 25°C); 0.765 s-1 for 5-Formyluracil (recombinant wild-type enzyme, pH 7.5, 25°C)
kcat/KM: 1.826 mM-1 s-1 for 5-Hydroxyuracil (recombinant wild-type enzyme, pH 7.5, 25°C); 2.404 mM-1 s-1 for thymine (recombinant wild-type enzyme, pH 7.5, 25°C); 3.024 mM-1 s-1 for 5-Formyluracil (recombinant wild-type enzyme, pH 7.5, 25°C)
Function: molecular basis for substrate specificity and catalytic mechanism of the enzyme and molecular mechanism of substrate recognition, overview. Residues Phe292, Tyr217 and Arg190 play critical roles in substrate binding and catalysis, and the interactions of the C5 modification group of substrates with the cosubstrate and enzyme contribute to the slightly varied binding affinity and activity towards different substrates. After the catalysis, the products are released and new cosubstrate and substrate are reloaded to conduct the next oxidation reaction. Active site structure, and 2-oxoglutarate binding structure, binding affinity of the enzyme for different substrates, overview. Residue Arg286 plays an important role in the binding of 2-oxoglutarate, Arg190 plays a vital role in the binding of both 2-oxoglutarate and the substrate, and Phe292 and Tyr217 play critical roles in the substrate binding
Variants: D216N (site-directed mutagenesis, the mutant shows reduced activity with thymine and altered substrate specificity compared to the wild-type enzyme); E122A (site-directed mutagenesis, the mutant shows reduced activity with thymine and altered substrate specificity compared to the wild-type enzyme); F292A (site-directed mutagenesis, the mutant shows highly reduced activity compared to the wild-type enzyme); H214A (site-directed mutagenesis, the mutant shows highly reduced activity with thymine and altered substrate specificity compared to the wild-type enzyme); H271A (site-directed mutagenesis, the mutant shows highly reduced activity compared to the wild-type enzyme); L192A (site-directed mutagenesis, the mutant shows reduced activity with thymine and altered substrate specificity compared to the wild-type enzyme); L223A (site-directed mutagenesis, the mutant shows reduced activity with thymine and altered substrate specificity compared to the wild-type enzyme); construction of a C-terminally truncated enzyme mutant NcT7H, comprising residues 1-299; N294A (site-directed mutagenesis, the mutant shows slightly increased activity compared to the wild-type enzyme); N87A (site-directed mutagenesis, the mutant shows similar activity with thymine and altered substrate specificity compared to the wild-type enzyme); R190A (site-directed mutagenesis, the mutant shows highly reduced activity with thymine and altered substrate specificity compared to the wild-type enzyme); R190K (site-directed mutagenesis, the mutant shows reduced activity with thymine and altered substrate specificity compared to the wild-type enzyme); R286A (site-directed mutagenesis, the mutant shows reduced activity with thymine and altered substrate specificity compared to the wild-type enzyme); R286K (site-directed mutagenesis, the mutant shows reduced activity with thymine and altered substrate specificity compared to the wild-type enzyme); S288A (site-directed mutagenesis, the mutant shows similar activity with thymine and altered substrate specificity compared to the wild-type enzyme); V273A (site-directed mutagenesis, the mutant shows reduced activity with thymine and altered substrate specificity compared to the wild-type enzyme); Y194F (site-directed mutagenesis, the mutant shows reduced activity with thymine and altered substrate specificity compared to the wild-type enzyme); Y217A (site-directed mutagenesis, the mutant shows reduced activity compared to the wild-type enzyme); Y217F (site-directed mutagenesis, the mutant shows similar activity compared to the wild-type enzyme)
Subunits: enzyme structure analysis, overview
pH optimum: 7.5 (assay at)
Temperature optimum: 25-37 °C (assay at)
Crystal structure: purified recombinant full-length or truncated enzyme (unmodified or SeMet-labeled) in apo form, or complexed with 2-oxoglutarate, thymine, 5-hydroxymethyluracil, or 5-formyluracil, drop vapour diffusion method, 16°C, the reservoir solution consists of 0.2 M (NH4)2SO4, 0.1 M MES, pH 6.5, and 30% w/v PEGMME 5000 for the apoenzyme, for the 2-oxoglutarate complexed enzyme of 0.1 M bis-Tris, pH 5.5, and 25% w/v PEG 3,350, and 2-oxoglutarate in a 1:4 ratio protein/2-OG, or for enzyme in complex with other ligands in a 1:4:8 ratio, X-ray diffraction structure determination and analysis at 2.05-2.43 A resolution
Cloning: recombinant expression of C-terminally His6-tagged wild-type and mutant enzymes in Escherichia coli strain BL21(DE3) Codon Plus
Purification: recombinant wild-type and mutant enzymes from Escherichia coli strain BL21(DE3) Condon Plus by nickel affinity chromatography and gel filtration
Names used: T7H; thymine-7-hydroxylase